A working hypothesis of the association between critical metabolites across the mammary gland for milk synthesis
Arteriovenous blood metabolomics: An efficient method to determine the key metabolic pathway for milk synthesis in the intra-mammary gland. Bing Wang, et al. Sci Rep. 2018;8:5598. PMC5884783, Figure 5

A working hypothesis of the association between critical metabolites across the mammary gland for milk synthesis. Metabolites in the right part in white denote a quantitatively significant difference between the artery and vein within the three diets. Metabolites in the green box and brown box denote a significant correlation between mammary uptake and the clearance of metabolites and milk performance, respectively. The red line denotes the significantly positive correlation between these 2 items, while the blue line denotes the significantly negative correlation between these 2 items. The metabolites in red indicate the highest positive correlation with the milk yield or feed intake; and those in blue indicate the highest negative correlation with the milk yield or feed intake. The black double-sided arrow indicates that the correlation with the metabolites was always the opposite between these 2 items.
